Spn: innate immunity interactions
Curated in InnateDB. Organism: Mus musculus.

Siglec1 interacts with Spn (physical association). pull down, T cell, T-lymphoma cell line, PMID 11238599